Reaction: NADP+ + 1,2,3,4-Tetrahydronaphth-1-ol <-> H+ + NADPH + alpha-Tetralone (SABIO-RK)
MetaNetX Reaction: MNXR130226

Homo sapiens: With NAD(+) or NADP(+) as acceptor (EC 1.1.1).
  - NADP+ + 1,2,3,4-Tetrahydronaphth-1-ol => H+ + alpha-Tetralone + NADPH; recombinant; pH 7, 25 °C; kcat/Km(1,2,3,4-Tetrahydronaphth-1-ol) 1833 M^-1 s^-1, Km(1,2,3,4-Tetrahydronaphth-1-ol) 0.00011 M, concentration(NADP+) 0.00025 M, kcat 0.2 s^-1
Homo sapiens: With NAD(+) or NADP(+) as acceptor (EC 1.1.1), AKR1C4 (P17516). Source: Selective and potent inhibitors of human 20alpha-hydroxysteroid dehydrogenase (AKR1C1) that metabolizes neurosteroids derived from progesterone (PMID 12604236).
  - 1,2,3,4-Tetrahydronaphth-1-ol + NADP+ => NADPH + alpha-Tetralone + H+; inhibited by Benzbromarone
  - NADP+ + 1,2,3,4-Tetrahydronaphth-1-ol => alpha-Tetralone + NADPH + H+; inhibited by 3',3'',5',5''-Tetrabromophenolphthalein
  - NADP+ + 1,2,3,4-Tetrahydronaphth-1-ol => alpha-Tetralone + H+ + NADPH; inhibited by 1,10-Phenanthroline
  - NADP+ + 1,2,3,4-Tetrahydronaphth-1-ol => alpha-Tetralone + H+ + NADPH; inhibited by Diazepam
  - NADP+ + 1,2,3,4-Tetrahydronaphth-1-ol => H+ + alpha-Tetralone + NADPH; inhibited by Glycyrrhetinate
  - NADP+ + 1,2,3,4-Tetrahydronaphth-1-ol => H+ + alpha-Tetralone + NADPH; inhibited by Indomethacin
  - 1,2,3,4-Tetrahydronaphth-1-ol + NADP+ => NADPH + H+ + alpha-Tetralone; inhibited by Hexestrol
  - 1,2,3,4-Tetrahydronaphth-1-ol + NADP+ => alpha-Tetralone + NADPH + H+; inhibited by Medroxyprogesterone acetate
  - 1,2,3,4-Tetrahydronaphth-1-ol + NADP+ => NADPH + H+ + alpha-Tetralone; inhibited by Betamethasone
  - NADP+ + 1,2,3,4-Tetrahydronaphth-1-ol => alpha-Tetralone + H+ + NADPH; inhibited by o-Cresolphthalein
  - NADP+ + 1,2,3,4-Tetrahydronaphth-1-ol => H+ + NADPH + alpha-Tetralone; inhibited by 3',3'',5',5''-Tetrabromophenolphthalein
Homo sapiens: With NAD(+) or NADP(+) as acceptor (EC 1.1.1), AKR1C3 (P42330). Source: Selective and potent inhibitors of human 20alpha-hydroxysteroid dehydrogenase (AKR1C1) that metabolizes neurosteroids derived from progesterone (PMID 12604236).
  - NADP+ + 1,2,3,4-Tetrahydronaphth-1-ol => H+ + NADPH + alpha-Tetralone; recombinant; pH 7, 25 °C; kcat/Km(1,2,3,4-Tetrahydronaphth-1-ol) 500 M^-1 s^-1, kcat 0.5833 s^-1, concentration(NADP+) 0.00025 M, Km(1,2,3,4-Tetrahydronaphth-1-ol) 0.0014 M
  - 1,2,3,4-Tetrahydronaphth-1-ol + NADP+ => H+ + NADPH + alpha-Tetralone; inhibited by Benzbromarone
  - NADP+ + 1,2,3,4-Tetrahydronaphth-1-ol => NADPH + alpha-Tetralone + H+; inhibited by 3',3'',5',5''-Tetrabromophenolphthalein
  - NADP+ + 1,2,3,4-Tetrahydronaphth-1-ol => alpha-Tetralone + NADPH + H+; inhibited by Medazepam
  - NADP+ + 1,2,3,4-Tetrahydronaphth-1-ol => H+ + alpha-Tetralone + NADPH; inhibited by Diazepam
  - 1,2,3,4-Tetrahydronaphth-1-ol + NADP+ => alpha-Tetralone + NADPH + H+; inhibited by Ursodiol
  - 1,2,3,4-Tetrahydronaphth-1-ol + NADP+ => NADPH + H+ + alpha-Tetralone; inhibited by Glycyrrhetinate
  - NADP+ + 1,2,3,4-Tetrahydronaphth-1-ol => H+ + NADPH + alpha-Tetralone; inhibited by Cloxazolam
  - NADP+ + 1,2,3,4-Tetrahydronaphth-1-ol => H+ + NADPH + alpha-Tetralone; inhibited by Indomethacin
  - 1,2,3,4-Tetrahydronaphth-1-ol + NADP+ => H+ + alpha-Tetralone + NADPH; inhibited by Hexestrol
  - 1,2,3,4-Tetrahydronaphth-1-ol + NADP+ => H+ + NADPH + alpha-Tetralone; inhibited by Medroxyprogesterone acetate
  - 1,2,3,4-Tetrahydronaphth-1-ol + NADP+ => H+ + alpha-Tetralone + NADPH; inhibited by Phenolphthalein
  - NADP+ + 1,2,3,4-Tetrahydronaphth-1-ol => NADPH + alpha-Tetralone + H+; inhibited by o-Cresolphthalein
Homo sapiens: With NAD(+) or NADP(+) as acceptor (EC 1.1.1), AKR1C2 (P52895). Source: Selective and potent inhibitors of human 20alpha-hydroxysteroid dehydrogenase (AKR1C1) that metabolizes neurosteroids derived from progesterone (PMID 12604236).
  - NADP+ + 1,2,3,4-Tetrahydronaphth-1-ol => alpha-Tetralone + NADPH + H+; recombinant; pH 7, 25 °C; Km(1,2,3,4-Tetrahydronaphth-1-ol) 0.00026 M, kcat 0.2667 s^-1, kcat/Km(1,2,3,4-Tetrahydronaphth-1-ol) 1000 M^-1 s^-1, concentration(NADP+) 0.00025 M
  - 1,2,3,4-Tetrahydronaphth-1-ol + NADP+ => NADPH + H+ + alpha-Tetralone; inhibited by Benzbromarone
  - NADP+ + 1,2,3,4-Tetrahydronaphth-1-ol => NADPH + alpha-Tetralone + H+; inhibited by 3',3'',5',5''-Tetrabromophenolphthalein
  - 1,2,3,4-Tetrahydronaphth-1-ol + NADP+ => alpha-Tetralone + H+ + NADPH; inhibited by 1,10-Phenanthroline
  - 1,2,3,4-Tetrahydronaphth-1-ol + NADP+ => H+ + alpha-Tetralone + NADPH; inhibited by Medazepam
  - 1,2,3,4-Tetrahydronaphth-1-ol + NADP+ => NADPH + alpha-Tetralone + H+; inhibited by Diazepam
  - 1,2,3,4-Tetrahydronaphth-1-ol + NADP+ => alpha-Tetralone + H+ + NADPH; inhibited by Ursodiol
  - 1,2,3,4-Tetrahydronaphth-1-ol + NADP+ => H+ + alpha-Tetralone + NADPH; inhibited by Glycyrrhetinate
  - 1,2,3,4-Tetrahydronaphth-1-ol + NADP+ => alpha-Tetralone + NADPH + H+; inhibited by Flufenamic acid
  - NADP+ + 1,2,3,4-Tetrahydronaphth-1-ol => NADPH + H+ + alpha-Tetralone; inhibited by Hexestrol
  - 1,2,3,4-Tetrahydronaphth-1-ol + NADP+ => NADPH + H+ + alpha-Tetralone; inhibited by Medroxyprogesterone acetate
  - NADP+ + 1,2,3,4-Tetrahydronaphth-1-ol => H+ + alpha-Tetralone + NADPH; inhibited by Phenolphthalein
Homo sapiens: With NAD(+) or NADP(+) as acceptor (EC 1.1.1), AKR1C1 (Q04828). Source: Selective and potent inhibitors of human 20alpha-hydroxysteroid dehydrogenase (AKR1C1) that metabolizes neurosteroids derived from progesterone (PMID 12604236).
  - NADP+ + 1,2,3,4-Tetrahydronaphth-1-ol => NADPH + H+ + alpha-Tetralone; recombinant; pH 7, 25 °C; kcat 0.4333 s^-1, Km(1,2,3,4-Tetrahydronaphth-1-ol) 7e-06 M, concentration(NADP+) 0.00025 M, kcat/Km(1,2,3,4-Tetrahydronaphth-1-ol) 6.167e+04 M^-1 s^-1
  - NADP+ + 1,2,3,4-Tetrahydronaphth-1-ol => H+ + alpha-Tetralone + NADPH; inhibited by Benzbromarone
  - 1,2,3,4-Tetrahydronaphth-1-ol + NADP+ => H+ + NADPH + alpha-Tetralone; inhibited by 1,10-Phenanthroline
  - 1,2,3,4-Tetrahydronaphth-1-ol + NADP+ => H+ + alpha-Tetralone + NADPH; inhibited by Medazepam
  - 1,2,3,4-Tetrahydronaphth-1-ol + NADP+ => H+ + alpha-Tetralone + NADPH; inhibited by Diazepam
  - 1,2,3,4-Tetrahydronaphth-1-ol + NADP+ => H+ + alpha-Tetralone + NADPH; inhibited by 3alpha-Hydroxy-5beta-cholanate
  - NADP+ + 1,2,3,4-Tetrahydronaphth-1-ol => alpha-Tetralone + H+ + NADPH; inhibited by Ursodiol
  - 1,2,3,4-Tetrahydronaphth-1-ol + NADP+ => NADPH + H+ + alpha-Tetralone; inhibited by Glycyrrhetinate
  - 1,2,3,4-Tetrahydronaphth-1-ol + NADP+ => H+ + alpha-Tetralone + NADPH; inhibited by Flufenamic acid
  - 1,2,3,4-Tetrahydronaphth-1-ol + NADP+ => alpha-Tetralone + H+ + NADPH; inhibited by Indomethacin
  - NADP+ + 1,2,3,4-Tetrahydronaphth-1-ol => alpha-Tetralone + NADPH + H+; inhibited by Hexestrol
  - 1,2,3,4-Tetrahydronaphth-1-ol + NADP+ => H+ + alpha-Tetralone + NADPH; inhibited by Medroxyprogesterone acetate
  - NADP+ + 1,2,3,4-Tetrahydronaphth-1-ol => H+ + alpha-Tetralone + NADPH; inhibited by Phenolphthalein
  - NADP+ + 1,2,3,4-Tetrahydronaphth-1-ol => alpha-Tetralone + NADPH + H+; inhibited by o-Cresolphthalein
  - NADP+ + 1,2,3,4-Tetrahydronaphth-1-ol => NADPH + H+ + alpha-Tetralone; inhibited by Benzofuran
  - 1,2,3,4-Tetrahydronaphth-1-ol + NADP+ => alpha-Tetralone + NADPH + H+; inhibited by Dibenzofuran
  - 1,2,3,4-Tetrahydronaphth-1-ol + NADP+ => NADPH + alpha-Tetralone + H+; inhibited by 2-Acetylbenzofuran
  - 1,2,3,4-Tetrahydronaphth-1-ol + NADP+ => NADPH + alpha-Tetralone + H+; inhibited by Benzofuran-2-carboxylic acid
  - 1,2,3,4-Tetrahydronaphth-1-ol + NADP+ => alpha-Tetralone + H+ + NADPH; inhibited by Bromophenol blue
  - NADP+ + 1,2,3,4-Tetrahydronaphth-1-ol => H+ + NADPH + alpha-Tetralone; inhibited by 3,5-Dibromo-4-hydroxybenzoic acid methyl ester
  - NADP+ + 1,2,3,4-Tetrahydronaphth-1-ol => alpha-Tetralone + NADPH + H+; inhibited by Benzbromarone acetate
  - NADP+ + 1,2,3,4-Tetrahydronaphth-1-ol => alpha-Tetralone + NADPH + H+; inhibited by 3',3'',5',5''-Tetrabromophenolphthalein diacetate
  - NADP+ + 1,2,3,4-Tetrahydronaphth-1-ol => NADPH + alpha-Tetralone + H+; inhibited by 3',3'',5',5''-Tetraiodophenolphthalein
  - 1,2,3,4-Tetrahydronaphth-1-ol + NADP+ => NADPH + alpha-Tetralone + H+; inhibited by Benzbromarone
  - NADP+ + 1,2,3,4-Tetrahydronaphth-1-ol => NADPH + H+ + alpha-Tetralone; inhibited by 3',3'',5',5''-Tetrabromophenolphthalein
  - 1,2,3,4-Tetrahydronaphth-1-ol + NADP+ => NADPH + alpha-Tetralone + H+; inhibited by 3',3'',5',5''-Tetrabromophenolphthalein
  - 1,2,3,4-Tetrahydronaphth-1-ol + NADP+ => alpha-Tetralone + H+ + NADPH; inhibited by Benzbromarone
Homo sapiens: 20alpha-hydroxysteroid dehydrogenase (EC 1.1.1.149), AKR1C1 (Q04828). Source: Factorizing the role of a critical leucine residue in the binding of substrate to human 20alpha-hydroxysteroid dehydrogenase (AKR1C1): molecular modeling and kinetic studies of the Leu308Val mutant enzyme (PMID 20656485).
  - 1,2,3,4-Tetrahydronaphth-1-ol + NADP+ => alpha-Tetralone + NADPH + H+
  - NADP+ + 1,2,3,4-Tetrahydronaphth-1-ol => alpha-Tetralone + NADPH + H+
  values for mutant L308V, pH 7.4, 25.0 °C: Km(1,2,3,4-Tetrahydronaphth-1-ol) 1.6e-05 M, kcat/Km(1,2,3,4-Tetrahydronaphth-1-ol) 1.333e+04 M^-1 s^-1
  values for mutant L308A, pH 7.4, 25.0 °C: Km(1,2,3,4-Tetrahydronaphth-1-ol) 0.00047 M, kcat/Km(1,2,3,4-Tetrahydronaphth-1-ol) 833.3 M^-1 s^-1
Homo sapiens: 20alpha-hydroxysteroid dehydrogenase (EC 1.1.1.149), AKR1C1 (Q04828). Source: Probing the inhibitor selectivity pocket of human 20α-hydroxysteroid dehydrogenase (AKR1C1) with X-ray crystallography and site-directed mutagenesis (PMID 21414777).
  - 1,2,3,4-Tetrahydronaphth-1-ol + NADP+ => alpha-Tetralone + NADPH + H+; inhibited by 3-Chloro-5-phenylsalicylic acid
  - NADP+ + 1,2,3,4-Tetrahydronaphth-1-ol => alpha-Tetralone + NADPH + H+; inhibited by 3-Chloro-5-phenylsalicylic acid
  - 1,2,3,4-Tetrahydronaphth-1-ol + NADP+ => NADPH + H+ + alpha-Tetralone; inhibited by 3-Chloro-5-phenylsalicylic acid
  - 1,2,3,4-Tetrahydronaphth-1-ol + NADP+ => alpha-Tetralone + H+ + NADPH; inhibited by 3,5-Dichlorosalicylic acid
Homo sapiens: 3alpha-hydroxysteroid dehydrogenase (A-specific) (EC 1.1.1.213), AKR1C4 (P17516). Source: Selectivity determinants of inhibitor binding to human 20alpha-hydroxysteroid dehydrogenase: crystal structure of the enzyme in ternary complex with coenzyme and the potent inhibitor 3,5-dichlorosalicylic acid (PMID 18620380).
  - 1,2,3,4-Tetrahydronaphth-1-ol + NADP+ => H+ + alpha-Tetralone + NADPH; inhibited by 3,5-Dichlorosalicylic acid; rate law Inhibition; recombinant; pH 7.4, 25 °C; concentration(NADP+) 0.00025 M, Ki(3,5-Dichlorosalicylic acid) 2.4e-05 ± 2.1e-06 M
Homo sapiens: 3alpha-hydroxysteroid dehydrogenase (A-specific) (EC 1.1.1.213), AKR1C3 (P42330). Source: Selectivity determinants of inhibitor binding to human 20alpha-hydroxysteroid dehydrogenase: crystal structure of the enzyme in ternary complex with coenzyme and the potent inhibitor 3,5-dichlorosalicylic acid (PMID 18620380).
  - NADP+ + 1,2,3,4-Tetrahydronaphth-1-ol => NADPH + alpha-Tetralone + H+; inhibited by 3,5-Dichlorosalicylic acid; rate law Inhibition; recombinant; pH 7.4, 25 °C; Ki(3,5-Dichlorosalicylic acid) 9.4e-05 ± 1.3e-06 M, concentration(NADP+) 0.00025 M
Homo sapiens: 3alpha-hydroxysteroid dehydrogenase (A-specific) (EC 1.1.1.213), AKR1C2 (P52895). Source: Structural and functional comparison of two human liver dihydrodiol dehydrogenases associated with 3 alpha-hydroxysteroid dehydrogenase activity (PMID 1554355).
  - NADP+ + 1,2,3,4-Tetrahydronaphth-1-ol => NADPH + alpha-Tetralone + H+; tissue liver; rate law Michaelis-Menten; pH 7.4, 25 °C; kcat 0.2667 s^-1, concentration(NADP+) 0.00025 M, Km(1,2,3,4-Tetrahydronaphth-1-ol) 0.00026 M
  - 1,2,3,4-Tetrahydronaphth-1-ol + NADP+ => NADPH + H+ + alpha-Tetralone; tissue liver; rate law Michaelis-Menten; pH 7.4, 25 °C; concentration(1,2,3,4-Tetrahydronaphth-1-ol) 0.0005 M, concentration(NADP+) 0.00025 M, kcat 0.002833 s^-1
  - NADP+ + 1,2,3,4-Tetrahydronaphth-1-ol => H+ + NADPH + alpha-Tetralone; tissue liver; rate law Michaelis-Menten; pH 7.4, 25 °C; Km(1,2,3,4-Tetrahydronaphth-1-ol) 0.00019 M, kcat 0.3 s^-1, concentration(NADP+) 0.00025 M
Homo sapiens: 3alpha-hydroxysteroid dehydrogenase (A-specific) (EC 1.1.1.213), AKR1C2 (P52895). Source: Selectivity determinants of inhibitor binding to human 20alpha-hydroxysteroid dehydrogenase: crystal structure of the enzyme in ternary complex with coenzyme and the potent inhibitor 3,5-dichlorosalicylic acid (PMID 18620380).
  - NADP+ + 1,2,3,4-Tetrahydronaphth-1-ol => NADPH + H+ + alpha-Tetralone; inhibited by 3,5-Dichlorosalicylic acid; rate law Inhibition; recombinant; pH 7.4, 25 °C; concentration(NADP+) 0.00025 M, Ki(3,5-Dichlorosalicylic acid) 7e-08 ± 2e-09 M
Homo sapiens: 3alpha-hydroxysteroid dehydrogenase (B-specific) (EC 1.1.1.50), AKR1C4 (P17516). Source: Structural and functional comparison of two human liver dihydrodiol dehydrogenases associated with 3 alpha-hydroxysteroid dehydrogenase activity (PMID 1554355).
  - NADP+ + 1,2,3,4-Tetrahydronaphth-1-ol => NADPH + H+ + alpha-Tetralone; tissue liver; rate law Michaelis-Menten; pH 7.4, 25 °C; kcat 0.5833 s^-1, Km(1,2,3,4-Tetrahydronaphth-1-ol) 0.00035 M, concentration(NADP+) 0.00025 M
Homo sapiens: trans-1,2-dihydrobenzene-1,2-diol dehydrogenase (EC 1.3.1.20), AKR1C2 (P52895). Source: Sequence of the cDNA of a human dihydrodiol dehydrogenase isoform (AKR1C2) and tissue distribution of its mRNA (PMID 9716498).
  - 1,2,3,4-Tetrahydronaphth-1-ol + NADP+ => NADPH + H+ + alpha-Tetralone; tissue liver; rate law Michaelis-Menten; recombinant; pH 7.4, 25 °C; kcat 0.2 s^-1, concentration(NADP+) 0.00025 M, Km(1,2,3,4-Tetrahydronaphth-1-ol) 0.00014 M
Homo sapiens: trans-1,2-dihydrobenzene-1,2-diol dehydrogenase (EC 1.3.1.20), AKR1C1 (Q04828). Source: Relationship of human liver dihydrodiol dehydrogenases to hepatic bile-acid-binding protein and an oxidoreductase of human colon cells (PMID 8573067).
  - NADP+ + 1,2,3,4-Tetrahydronaphth-1-ol => H+ + NADPH + alpha-Tetralone; tissue liver; recombinant; pH 7.4, 25 °C; kcat 0.4333 s^-1, Km(1,2,3,4-Tetrahydronaphth-1-ol) 7e-06 M, concentration(NADP+) 0.00025 M
  - 1,2,3,4-Tetrahydronaphth-1-ol + NADP+ => NADPH + H+ + alpha-Tetralone; tissue liver; pH 7.4, 25 °C; concentration(NADP+) 0.00025 M, kcat 0.2333 s^-1, Km(1,2,3,4-Tetrahydronaphth-1-ol) 5e-06 M
Mus musculus: With NAD(+) or NADP(+) as acceptor (EC 1.1.1), Akr1c21 (Q91WR5). Source: Mouse liver dihydrodiol dehydrogenases. Identity of the predominant and a minor form with 17 beta-hydroxysteroid dehydrogenase and aldehyde reductase (PMID 3276326).
  - 1,2,3,4-Tetrahydronaphth-1-ol + NADP+ => alpha-Tetralone + NADPH + H+; tissue liver; pH 10, 25 °C; Vmax 6.3e-05 mol s^-1 g^-1, concentration(NADP+) 0.00025 M, Km(1,2,3,4-Tetrahydronaphth-1-ol) 0.00023 M